# polycomb group RING finger protein 5
KEGG ortholog K11489
Symbol: PCGF5

Pathways:
* Polycomb repressive complex (map03083)
* Signaling pathways regulating pluripotency of stem cells (map04550)

Functional classification:
* KEGG Orthology (KO) > Brite Hierarchies > Protein families: genetic information processing > Chromosome and associated proteins
* Chromosome and associated proteins > Eukaryotic type > Histone modification proteins > Polycomb repressive complex (PRC) and associated proteins > Noncanonical PRC1 (PRC1.3/1.5)

Genes in model organisms:
* Homo sapiens (human): PCGF5
* Mus musculus (house mouse): Pcgf5
* Rattus norvegicus (rat): Pcgf5
* Danio rerio (zebrafish): pcgf5a, pcgf5b

References:
* Vandamme J et al. Interaction proteomics analysis of polycomb proteins defines distinct PRC1 complexes in mammalian cells. Mol Cell Proteomics 10:M110.002642 (2011) doi:10.1074/mcp.M110.002642
